Level of organisation: Tissue
Organ: brain
Component: process membrane depolarization (GO:0051899), action occurrence
Upstream events: Generation, Amplified excitatory postsynaptic potential (EPSP)
Downstream events: Occurrence, Epileptic seizure
Taxa (evidence): human (high), rat (high)
Life stages: Adult (high)
Sex: Unspecific (high)

Name: Occurrence, A paroxysmal depolarizing shift
Key event 616, AOP-Wiki

Part of:
- Binding to the picrotoxin site of ionotropic GABA receptors leading to epileptic seizures in adult brain (AOP 10, as key event)

How it works:
A paroxysmal depolarizing shift (PDS) or depolarizing shift is a cellular manifestation of epilepsy. As summarized by Lomen-Hoerth and Messing (2010), brain electrical activity is nonsynchronous under normal conditions. In epileptic seizures, a large group of neurons begin firing in an abnormal, excessive, and synchronized manner, which results in a wave of depolarization known as a paroxysmal depolarizing shift (Somjen, 2004). Normally after an excitatory neuron fires it becomes more resistant to firing for a period of time, owing in part to the effect of inhibitory neurons, electrical changes within the excitatory neuron, and the negative effects of adenosine. However, in epilepsy the resistance of excitatory neurons to fire during this period is decreased, likely due to changes in ion channels or inhibitory neurons not functioning properly. This then results in a specific area from which seizures may develop, known as a "seizure focus".
Increased, abnormal neuron firing causes a wave of depolarization throughout the brain/neuronal tissue. At the level of single neurons, epileptiform activity consists of sustained neuronal depolarization resulting in a burst of action potentials, a plateau-like depolarization associated with completion of the action potential burst, and then a rapid repolarization followed by hyperpolarization. This sequence is also called paroxysmal depolarizing shift (PDS). The bursting activity resulting from the relatively prolonged depolarization of the neuronal membrane is due to influx of extracellular Ca2+, which leads to the opening of voltage-dependent Na+ channels, influx of Na+, and generation of repetitive action potentials. The subsequent hyperpolarizing afterpotential is mediated by iGABA receptors and Cl- influx, or by K+ efflux, depending on the cell type (Bromfield et al. 2006).

How it is measured or detected:
Paroxysmal depolarizing shifts can be measured in vitro using patch-clamp recording technique (Kapur 2009) or micro-electrode arrays (Novellino et al. 2011) to determine effects of chemicals on action potential patterns of neurons.
PDS can be detected in vivo using electroencephalography techniques (Niedermeyer and da Silva 2005).

Taxonomic applicability:
Most of the supporting evidence comes from studies on human and rodents. See the reviews of Bromfield (2006) and Lomen-Hoerth and Messing (2010) for examples.

References:
Bromfield EB, Cavazos JE, Sirven JI. 2006. An Introduction to Epilepsy [Internet]. West Hartford (CT): American Epilepsy Society; Chapter 1, Basic Mechanisms Underlying Seizures and Epilepsy. Available from: http://www.ncbi.nlm.nih.gov/books/NBK2510/.
Kapur J. 2009. GABA | Pathophysiology of Status Epilepticus. Encyclopedia of Basic Epilepsy Research, pp 304-8.
Lomen-Hoerth C, Messing RO. 2010. Chapter 7: Nervous system disorders. Edited by Stephen J. McPhee, and Gary D. Hammer, Pathophysiology of disease: an introduction to clinical medicine (6th Edition). New York: McGraw-Hill Medical. ISBN 9780071621670.
Novellino A, Scelfo B, Palosaari T, Price A, Sobanski T, Shafer TJ, Johnstone AF, Gross GW, Gramowski A, Schroeder O, Jügelt K, Chiappalone M, Benfenati F, Martinoia S, Tedesco MT, Defranchi E, D'Angelo P, Whelan M. 2011. Development of micro-electrode array based tests for neurotoxicity: assessment of interlaboratory reproducibility with neuroactive chemicals. Front Neuroeng. 4:4.
Niedermeyer E, da Silva FL. 2005. Electroencephalography: basic principles, clinical applications, and related fields. Lippincott Williams & Wilkins.
Somjen GG. 2004. Ions in the Brain Normal Function, Seizures, and Stroke. New York: Oxford University Press. p. 167.